beta-D-glucosyl-(1<->1')-N-hexadecanoylsphing-4-enine + 25-substituted-cholesterol = 25-substituted-cholesteryl beta-D-glucoside + N-hexadecanoylsphing-4-enine
Rhea reaction RHEA:58296

Left side:
- beta-D-glucosyl-(1<->1')-N-hexadecanoylsphing-4-enine [β-D-glucosyl-N-hexadecanoylsphingosine]: CHEBI:84716; formula C40H77NO8, charge 0; SMILES CCCCCCCCCCCCC/C=C/[C@@H](O)[C@H](CO[C@@H]1O[C@H](CO)[C@@H](O)[C@H](O)[C@H]1O)NC(=O)CCCCCCCCCCCCCCC
- 25-substituted-cholesterol [25-acyl-27-norcholesterol]: CHEBI:142575; formula C26H43OR, charge 0; SMILES *C(C)CCC[C@@H](C)[C@H]1CC[C@H]2[C@@H]3CC=C4C[C@@H](O)CC[C@]4(C)[C@H]3CC[C@]12C
Right side:
- 25-substituted-cholesteryl beta-D-glucoside [25-acyl-27-norcholesteryl β-D-glucoside]: CHEBI:142576; formula C32H53O6R, charge 0; SMILES *C(C)CCC[C@@H](C)[C@H]1CC[C@H]2[C@@H]3CC=C4C[C@@H](O[C@@H]5O[C@H](CO)[C@@H](O)[C@H](O)[C@H]5O)CC[C@]4(C)[C@H]3CC[C@]12C
- N-hexadecanoylsphing-4-enine [N-hexadecanoylsphingosine]: CHEBI:72959; formula C34H67NO3, charge 0; SMILES CCCCCCCCCCCCC/C=C/[C@@H](O)[C@H](CO)NC(=O)CCCCCCCCCCCCCCC
Reaction SMILES (left to right): CCCCCCCCCCCCC/C=C/[C@@H](O)[C@H](CO[C@@H]1O[C@H](CO)[C@@H](O)[C@H](O)[C@H]1O)NC(=O)CCCCCCCCCCCCCCC.*C(C)CCC[C@@H](C)[C@@]1([H])CC[C@@]2([H])[C@]3([H])C/C=C4/C[C@@H](O)CC[C@]4(C)[C@@]3([H])CC[C@@]21C>>*C(C)CCC[C@@H](C)[C@@]1([H])CC[C@@]2([H])[C@]3([H])CC=C4C[C@@H](O[C@@H]5O[C@H](CO)[C@@H](O)[C@H](O)[C@H]5O)CC[C@]4(C)[C@@]3([H])CC[C@@]21C.CCCCCCCCCCCCC/C=C/[C@@H](O)[C@H](CO)NC(=O)CCCCCCCCCCCCCCC
Status: approved, chemically balanced.
Comment: This enzymatic activity is now represented by RHEA:58316. Please use RHEA:58316 instead
General form of 1 reaction(s):
- beta-D-glucosyl-(1<->1')-N-hexadecanoylsphing-4-enine + cholesterol = cholesteryl 3-beta-D-glucoside + N-hexadecanoylsphing-4-enine (RHEA:58316)
